Possible Homo sapiens genes, matched automatically to the figure's text: STX8, NAGS

Caption: Genomic organization of l-arginine biosynthesis in L. pneumophila. The ORF encoding ArgR, lpg490, is divergent from a region spanning lpg0491 to lpg0496, in which the genes exhibit strong negative regulation by ArgR (A). lpg0491 to -0493 are predicted to encode an amino acid ABC transporter, and lpg0494 to -0496 are predicted to encode the final steps of l-arginine biosynthesis (A). The biosynthetic pathway for the conversion of l-glutamate to l-arginine is shown with the L. pneumophila ORF associated with each enzymatic step, if present, in parentheses (B). The ΔargR/WT log2 ratio is shown at each step below the ORF for the exponential and postexponential phases (B).
Paper: ArgR-Regulated Genes Are Derepressed in the Legionella-Containing Vacuole  . Galadriel Hovel-Miner, et al. J Bacteriol. 2010 Sep;192(17):4504-4516. PMC2937375, F5
Pathway figure: Genomic organization of l-arginine biosynthesis in L
